Automatic matches of the figure's words to Homo sapiens gene names (unchecked): HTR2A

Caption: Normal 5-HT signaling in the placenta and effects of SSRI on this signaling pathway. (A) In normal TB cells, 5-HT binds to SERT and is translocated into the cell, whereupon its actions are terminated. (B) In TB cells exposed to SSRI, this pharmaceutical agent competitively binds to SERT, which prevents 5-HT from binding to this protein. Consequently, an increase in extracellular concentrations of 5-HT are available to bind to 5HT(2A)R and other similar receptors residing within the plasma membrane that may mediate 5-HT signaling pathways.
Paper: Placental serotonin signaling, pregnancy outcomes, and regulation of fetal brain development†. Cheryl S Rosenfeld. Biol Reprod. 2020 Mar;102(3):532-538. PMC7443348, Figure 2
Pathway figure: Normal 5-HT signaling in the placenta and effects of SSRI on this signaling pathway
